Mutation-inactivated TBK1 to TBK1-mediated autophagosome formation
KEGG network element N01141, Homo sapiens
Type: Variant

Definition
TBK1* // (SQSTM1,OPTN,NDP52,TAX1BP1,NBR1) == LC3-II

Steps
(1) TBK1* has lost its interaction with (SQSTM1,OPTN,NDP52,TAX1BP1,NBR1) (SQSTM1, OPTN, CALCOCO2, TAX1BP1, NBR1).
(2) (SQSTM1,OPTN,NDP52,TAX1BP1,NBR1) forms a complex with LC3-II ((MAP1LC3A, MAP1LC3B, MAP1LC3B2, MAP1LC3C)+Phosphatidylethanolamine).

Variants
  29110v1 (TBK1*)  TBK1 mutation

Metabolites
  Phosphatidylethanolamine (C00350)

Genes
  TBK1; TANK binding kinase 1 (GeneID 29110)
  SQSTM1; sequestosome 1 (GeneID 8878)
  OPTN; optineurin (GeneID 10133)
  CALCOCO2; calcium binding and coiled-coil domain 2 (GeneID 10241)
  TAX1BP1; Tax1 binding protein 1 (GeneID 8887)
  NBR1; NBR1 autophagy cargo receptor (GeneID 4077)
  MAP1LC3A; microtubule associated protein 1 light chain 3 alpha (GeneID 84557)
  MAP1LC3B; microtubule associated protein 1 light chain 3 beta (GeneID 81631)
  MAP1LC3B2; microtubule associated protein 1 light chain 3 beta 2 (GeneID 643246)
  MAP1LC3C; microtubule associated protein 1 light chain 3 gamma (GeneID 440738)

Network maps
  Amyotrophic lateral sclerosis (nt06464)
  Pathways of neurodegeneration (nt06466)

Pathways
  Amyotrophic lateral sclerosis (hsa05014)

Diseases
  Amyotrophic lateral sclerosis (ALS) (H00058)

References
  Oakes JA et al. TBK1: a new player in ALS linking autophagy and neuroinflammation. Mol Brain 10:5 (2017) doi:10.1186/s13041-017-0287-x
  Nguyen DKH et al. Autophagy as a common pathway in amyotrophic lateral sclerosis. Neurosci Lett 697:34-48 (2019) doi:10.1016/j.neulet.2018.04.006
  Deng Z et al. Autophagy Receptors and Neurodegenerative Diseases. Trends Cell Biol 27:491-504 (2017) doi:10.1016/j.tcb.2017.01.001
  Cirulli ET et al. Exome sequencing in amyotrophic lateral sclerosis identifies risk genes and pathways. Science 347:1436-41 (2015) doi:10.1126/science.aaa3650
  Freischmidt A et al. Haploinsufficiency of TBK1 causes familial ALS and fronto-temporal dementia. Nat Neurosci 18:631-6 (2015) doi:10.1038/nn.4000
